Biotin metabolism in Acinetobacter baumannii AB0057
Subsystem of Curated model of A. baumannii AB0057 (BioModels MODEL2406250011), a genome-scale metabolic model of Acinetobacter baumannii AB0057. It holds 15 reactions and 13 genes.

1. 8-amino-7-oxononanoate synthase, EC 2.3.1.47
   L-alanine + H+ + Pimeloyl-CoA ⇌ 8-Amino-7-oxononanoate + CO2 + CoA  (cytoplasm)
   Genes: g.1744.peg.3514 or g.1744.peg.3609

2. Adenosylmethionine-8-amino-7-oxononanoate transaminase, EC 2.6.1.62
   8-Amino-7-oxononanoate + S-Adenosyl-L-methionine ⇌ S-Adenosyl-4-methylthio-2-oxobutanoate + 7,8-Diaminononanoate  (cytoplasm)
   Genes: 480119.5.peg.836

3. Dethiobiotin synthase, EC 6.3.3.3
   ATP + CO2 + 7,8-Diaminononanoate → ADP + Dethiobiotin + 3 H+ + phosphate  (cytoplasm)
   Genes: 480119.5.peg.840

4. Biotin synthase, EC 2.8.1.6
   S-Adenosyl-L-methionine + Dethiobiotin + Sulfur → Biotin + 5-Deoxyadenosine + H+ + L-methionine  (cytoplasm)
   Genes: 480119.5.peg.1702

5. 8-amino-7-oxononanoate synthase, EC 2.3.1.47
   L-alanine + H+ + Pimeloyl-ACP ⇌ 8-Amino-7-oxononanoate + acyl carrier protein + CO2  (cytoplasm)
   Genes: 480119.5.peg.837 or 480119.5.peg.838

6. biotin-carboxyl-carrier-protein:carbon-dioxide ligase (ADP-forming)
   Holocarboxylase (biotin covalent bound to Lys residue of apoC) + ATP + Bicarbonate → ADP + Carboxybiotin-carboxyl-carrier protein + H+ + phosphate  (cytoplasm)
   Genes: (g.1744.peg.475 or g.1744.peg.1573) and unknown gene and (g.1744.peg.475 or g.1744.peg.1657) and unknown gene

7. Malonyl-CoA condensation catalyzed by FabH
   H+ + Malonyl-[acyl-carrier protein] + Malonyl-CoA methyl ester → 3-ketoglutaryl-ACP methyl ester + CO2 + CoA  (cytoplasm)
   Genes: 480119.5.peg.839

8. 3-ketoacyl-ACP-reductase (FabG)
   3-ketoglutaryl-ACP methyl ester + H+ + NADPH → 3-hydroxyglutaryl-ACP methyl ester + NADP+  (cytoplasm)
   Genes: 480119.5.peg.839

9. 3-hydroxyacyl-ACP-dehydratase (FabZ)
   3-hydroxyglutaryl-ACP methyl ester → Enoylglutaryl-ACP methyl ester + H2O  (cytoplasm)
   Genes: 480119.5.peg.839

10. Enoyl-ACP-reductase (FabI)
   Enoylglutaryl-ACP methyl ester + H+ + NADPH → Glutaryl-ACP methyl ester + NADP+  (cytoplasm)
   Genes: 480119.5.peg.839

11. Glutaryl-ACP condensation catalyzed by FabB or FabF
   Glutaryl-ACP methyl ester + H+ + Malonyl-[acyl-carrier protein] → 3-ketopimeloyl-ACP methyl ester + acyl carrier protein + CO2  (cytoplasm)
   Genes: 480119.5.peg.839

12. 3-ketoacyl-ACP-reductase (FabG)
   3-ketopimeloyl-ACP methyl ester + H+ + NADPH → 3-hydroxypimeloyl-ACP methyl ester + NADP+  (cytoplasm)
   Genes: 480119.5.peg.839

13. 3-hydroxyacyl-ACP-dehydratase (FabZ)
   3-hydroxypimeloyl-ACP methyl ester → Enoylpimeloyl-ACP methyl ester + H2O  (cytoplasm)
   Genes: 480119.5.peg.839

14. Enoyl-ACP-reductase (FabI)
   Enoylpimeloyl-ACP methyl ester + H+ + NADPH → NADP+ + Pimeloyl-ACP methyl ester  (cytoplasm)
   Genes: 480119.5.peg.839

15. Pimeloyl-[ACP] methyl ester esterase, EC 3.1.1.85
   H2O + Pimeloyl-ACP methyl ester → H+ + methanol + Pimeloyl-ACP  (cytoplasm)
   Genes: 480119.5.peg.164 or 480119.5.peg.835